Reaction: diphosphate + decanedioyl-CoA + AMP = ATP + CoA + decanedioate
Mass and charge balanced.
Compounds:
- diphosphate (MNXM11; chebi:33019), HO7P2, charge -3, SMILES [H]OP(=O)([O-])OP(=O)([O-])[O-]
- decanedioyl-CoA (MNXM726242; chebi:76316), C31H47N7O19P3S, charge -5, SMILES CC(C)(COP(=O)([O-])OP(=O)([O-])OC[C@H]1O[C@@H](N2C=NC3=C2N=CN=C3N)[C@H](O)[C@@H]1OP(=O)([O-])[O-])[C@@H](O)C(=O)NCCC(=O)NCCSC(=O)CCCCCCCCC(=O)[O-]
- AMP (MNXM728294; chebi:456215), C10H12N5O7P, charge -2, SMILES NC1=NC=NC2=C1N=CN2[C@@H]1O[C@H](COP(=O)([O-])[O-])[C@@H](O)[C@H]1O
- ATP (MNXM3; chebi:30616), C10H12N5O13P3, charge -4, SMILES NC1=NC=NC2=C1N=CN2[C@@H]1O[C@H](COP(=O)([O-])OP(=O)([O-])OP(=O)([O-])[O-])[C@@H](O)[C@H]1O
- CoA (MNXM727276; chebi:57287), C21H32N7O16P3S, charge -4, SMILES CC(C)(COP(=O)([O-])OP(=O)([O-])OC[C@H]1O[C@@H](N2C=NC3=C2N=CN=C3N)[C@H](O)[C@@H]1OP(=O)([O-])[O-])[C@@H](O)C(=O)NCCC(=O)NCCS
- decanedioate (MNXM730743; chebi:76283), C10H16O4, charge -2, SMILES O=C([O-])CCCCCCCCC(=O)[O-]

The same reaction in each source database:
- BiGG: AMP C10H12N5O7P + Diphosphate + Sebacoyl Coenzyme A = ATP C10H12N5O13P3 + Coenzyme A + Sebacicacid
- Rhea: decanedioate + ATP + CoA = decanedioyl-CoA + AMP + diphosphate
- VMH: ATP + Coenzyme A + sebacicacid => AMP + Diphosphate + sebacoylcoa

Names: Activation of sebacic acidd

Source identifiers: BiGG SEBACACT, Rhea 40287, VMH SEBACACT
MetaNetX MNXR104305
